Organism: Homo sapiens

Steps (the source gives no order; links and order are inferred where one step's product is used by another):

1. Complex assembly
Ligand [extracellular region] + GPCR/g-alpha-s/g-beta/g-gamma/GDP => G-protein receptor/G-gamma/G-beta/Ligand + G-alpha-s/GTP
Where:
  Ligand = any of MIP-1beta (CCL4), NT (neurotransmitter), ET-1 (EDN1), gp120 (155971), CPI-17 activating receptor ligand, Epinephrine, Angiotensin II (AGT), fMLP, thrombofort (F2), SDF-1 (CXCL12), EOTAXIN (CCL11), Forskolin, befar (tn), Beta-adrenergic agonists
  GPCR/g-alpha-s/g-beta/g-gamma/GDP = complex of G-gamma (GNGT1), G-alpha-S (GNAS), G-protein Receptor, G-beta (GNB1), guanosine diphosphate
  G-protein Receptor = any of 5HT2c (HTR2C), Angiotensin R (AGTR2), ADRA1B, CCR5, AchR-M1 (CHRM1), EP1R (PTGER1), P2Y2 (P2RY2), CCR3, Endothelin receptor, CXCR4, FPR1, B2AR (ADRB2)
  Endothelin receptor = any of Endothelin receptor type B (EDNRB), Endothelin receptor type A (EDNRA)
  G-protein receptor/G-gamma/G-beta/Ligand = complex of Ligand, G-gamma (GNGT1), G-protein Receptor, G-beta (GNB1)
  G-alpha-s/GTP = complex of G-alpha-S (GNAS), gtp
Followed by: step 2

2.
3',5'-cyclic amp synthetase (ADCY1) => 3',5'-cyclic amp synthetase (ADCY1) {active}
Enzyme or catalyst: G-alpha-s/GTP
Followed by: step 3

3.
atp => cyclic amp
Enzyme or catalyst: 3',5'-cyclic amp synthetase (ADCY1) {active}
Followed by: step 4

4.
CNG/HCN channel => CNG/HCN channel {active}
Enzyme or catalyst: cyclic amp
Where:
  CNG/HCN channel = any of TRPC6, TRPC3, TRPC5, TRPV4, TRPC4
  CNG/HCN channel {active} = any of TRPC6, TRPC3, TRPC5, TRPV4, TRPC4
Followed by: step 5

5. Transport
calcium [extracellular region] => calcium [cytoplasm]
Enzyme or catalyst: SOC/RACC channel
Inhibitors (-): CNG/HCN channel {active} | PKG {active}
Where:
  PKG {active} = any of PKG type I (PRKG1), PKG type II (PRKG2)
  SOC/RACC channel = any of KCNQ5, KCNQ4, KCNQ2, KCNQ3
Followed by: step 6

6. Complex assembly
CaM + calcium [cytoplasm] => CaM/Ca ++
Where:
  CaM = any of Similar to CaM1, Similar to CaM2, CaM1, CaM2 (CAMK2B), CaM3, Similar to CaM3
  CaM/Ca ++ = complex of CaM, calcium
Followed by: step 7, step 8

7. Complex assembly
NOS III/Caveolin-1 => NOS III (NOS3) [cytoplasm]
Enzyme or catalyst: AKT (AKT1) {active} | CaM/Ca ++
Where:
  NOS III/Caveolin-1 = complex of NOS III (NOS3), Caveolin-1 (CAV1)
Followed by: step 8

8.
NOS III (NOS3) => NOS III (NOS3) {active}
Compartment: cytoplasm
Enzyme or catalyst: CaM/Ca ++ | HSP90 (HSP90AA1)
Inhibitors (-): bradykinin/Bradykinin receptor B2
Where:
  bradykinin/Bradykinin receptor B2 = complex of Bradykinin receptor B2 (BDKRB2), bradykinin (KNG1)
Followed by: step 9, step 14

9.
Outputs: nitrogen monoxide
Compartment: cytoplasm
Enzyme or catalyst: NOS III (NOS3) {active}
Followed by: step 10

10.
SGC => SGC {active}
Enzyme or catalyst: nitrogen monoxide [cytoplasm]
Where:
  SGC = any of guanylate cyclase 1-alpha-2 (GUCY1A2), guanylate cyclase 1-beta 3 (GUCY1B1), guanylate cyclase 1 soluble alpha 3 (GUCY1A1), guanylate cyclase 1-beta-2 (GUCY1B2)
  SGC {active} = any of guanylate cyclase 1-alpha-2 (GUCY1A2), guanylate cyclase 1-beta 3 (GUCY1B1), guanylate cyclase 1 soluble alpha 3 (GUCY1A1), guanylate cyclase 1-beta-2 (GUCY1B2)
Followed by: step 11

11.
gtp => guanosine 3',5'-cyclic phosphate
Enzyme or catalyst: SGC {active}
Followed by: step 12, step 13

12.
PKG => PKG {active}
Enzyme or catalyst: guanosine 3',5'-cyclic phosphate
Where:
  PKG = any of PKG type I (PRKG1), PKG type II (PRKG2)
Followed by: step 5

13.
CNG/HCN channel => CNG/HCN channel {active}
Enzyme or catalyst: guanosine 3',5'-cyclic phosphate
Followed by: step 5

14.
(s)-2-amino-5-guanidinovaleric acid [cytoplasm] => 2-amino-5-ureidovaleric acid
Enzyme or catalyst: NOS III (NOS3) {active} [cytoplasm]

Participating genes (46): 155971, ADCY1, ADRA1B, ADRB2, AGT, AGTR2, AKT1, BDKRB2, CAMK2B, CAV1, CCL11, CCL4, CCR3, CCR5, CHRM1, CXCL12, CXCR4, EDN1, EDNRA, EDNRB, F2, FPR1, GNAS, GNB1, GNGT1, GUCY1A1, GUCY1A2, GUCY1B1, GUCY1B2, HSP90AA1, HTR2C, KCNQ2, KCNQ3, KCNQ4, KCNQ5, KNG1, NOS3, P2RY2, PRKG1, PRKG2, PTGER1, TRPC3, TRPC4, TRPC5, TRPC6, TRPV4

These steps make up the pathway: ion channels and their functional role in vascular endothelium
BioCarta (as imported by the Pathway Interaction Database) raccpathway